# GTP cyclohydrolase IB
KEGG ortholog K09007
Symbol: folE2
EC: 3.5.4.16

Reactions catalysed:
- GTP + H2O <=> 7,8-Dihydroneopterin 3'-triphosphate + Formate (R00424)
- GTP + H2O <=> Formamidopyrimidine nucleoside triphosphate (R00428)
- 7,8-Dihydroneopterin 3'-triphosphate + H2O <=> 2,5-Diamino-6-(5'-triphosphoryl-3',4'-trihydroxy-2'-oxopentyl)-amino-4-oxopyrimidine (R04639)
- Formamidopyrimidine nucleoside triphosphate + H2O <=> 2,5-Diaminopyrimidine nucleoside triphosphate + Formate (R05046)
- 2,5-Diaminopyrimidine nucleoside triphosphate <=> 2,5-Diamino-6-(5'-triphosphoryl-3',4'-trihydroxy-2'-oxopentyl)-amino-4-oxopyrimidine (R05048)

Pathways:
- Folate biosynthesis (map00790)
- Metabolic pathways (map01100)
- Biosynthesis of cofactors (map01240)

Modules:
- Tetrahydrofolate biosynthesis, GTP => THF (M00126)
- PreQ1 biosynthesis, GTP => 7-Aminomethyl-7-deazaguanine (M00988)

Functional classification:
- Enzymes > 3. Hydrolases > 3.5  Acting on carbon-nitrogen bonds, other than peptide bonds > 3.5.4  In cyclic amidines > 3.5.4.16  GTP cyclohydrolase I

Genes in model organisms:
- Bacillus subtilis subsp. subtilis 168: yciA
- Pseudomonas aeruginosa PAO1: PA5539

Cross-references:
- COG: COG1469
- GO: 0003934

References:
- El Yacoubi B et al. Discovery of a new prokaryotic type I GTP cyclohydrolase family. J Biol Chem 281:37586-93 (2006) doi:10.1074/jbc.M607114200
